YWHAG: innate immunity interactions
Curated in InnateDB. Organism: Homo sapiens.

- GRK5 physically associates with YWHAG (physical association). pull down, epithelial cell, breast adenocarcinoma cell line, PMID 22952844